A drug

## Properties
- Formula: C22H19ClN6O2S. (C7H8O3S)2
- Exact mass: 810.1367
- Mol weight: 811.35

## Efficacy
- Antineoplastic, Receptor tyrosine kinase inhibitor

## Targets
- EGFR
- ERBB2 (HER2, CD340)
- ERBB4 (HER4)

## Pathways of the targets
- ErbB signaling pathway (hsa04012)
- Pathways in cancer (hsa05200)

## Interactions
- Drug interaction

## Class
- Antineoplastic
- DG01918  Tyrosine kinase inhibitor
- DG01917  Receptor tyrosine kinase inhibitor

The drug described above: Varlitinib tosylate (USAN)
KEGG drug D09690

## Classification
- Drug groups > Antineoplastic > DG01918  Tyrosine kinase inhibitor > DG01917  Receptor tyrosine kinase inhibitor > DG01357  Varlitinib
- Target-based classification of drugs > Protein kinases > Receptor tyrosine kinases (RTK) > EGFR family > EGFR
- Target-based classification of drugs > Protein kinases > Receptor tyrosine kinases (RTK) > EGFR family > ERBB2 (HER2, CD340)
- Target-based classification of drugs > Protein kinases > Receptor tyrosine kinases (RTK) > EGFR family > ERBB4 (HER4)

## Comment
- Chemical structure group: DG01357

## Cross-references
- CAS: 1146629-86-8
- PubChem: 124490430
- LigandBox: D09690
